MNXR102518: Phosphatidylglycerol transport via ABC system (n-C14:1, periplasm)

Reaction: H(+) (MNXM1) [side 1] + Phosphatidylglycerol (ditetradec-7-enoyl, n-C14:1) (MNXM2029) [side 2] + ADP (MNXM40333) [side 1] + phosphate (MNXM9) [side 1] = Phosphatidylglycerol (ditetradec-7-enoyl, n-C14:1) (MNXM2029) [side 1] + ATP (MNXM3) [side 1] + H2O (WATER) [side 1]
Mass and charge balanced. Transport between compartments.

The same reaction in each source database:
- BiGG PG141abcpp (Phosphatidylglycerol transport via ABC system (n-C14:1, periplasm)): ADP C10H12N5O10P2 [cytosol] + H+ [cytosol] + Phosphate [cytosol] + Phosphatidylglycerol (ditetradec-7-enoyl, n-C14:1) [periplasm] = ATP C10H12N5O13P3 [cytosol] + H2O H2O [cytosol] + Phosphatidylglycerol (ditetradec-7-enoyl, n-C14:1) [cytosol]
